Pathway figure: Different phosphorylation sites on STAT3 mediate canonical and non-canonical functions of the Notch signaling pathway
Paper: The STAT3-Ser/Hes3 signaling axis: an emerging regulator of endogenous regeneration and cancer growth. Steven W. Poser, et al. Front Physiol. 2013;4:273. PMC3787304, Figure 1
Text mining of the figure suggests these Homo sapiens genes: HES5, HES1, HES3, GFAP, STAT3

Caption: (A) Different phosphorylation sites on STAT3 mediate canonical and non-canonical functions of the Notch signaling pathway. In canonical Notch signaling, the cleaved intracellular domain of the Notch receptor translocates to the nucleus where it regulates transcription of target genes, including Hes1 and Hes5. Hes1 and Hes5 are transcription factors themselves and can therefore regulate additional target genes downstream of Notch activation. However, they also have cytoplasmic functions where they form complexes with JAK2 promoting its ability to phosphorylate STAT3-Tyr (Kamakura et al., ). This modification leads to the induction of differentiation in NSCs (Bonni et al., ). A non-canonical branch of Notch signaling leads to STAT3-Ser phosphorylation in the absence of detectable STAT3-Tyr phosphorylation (Androutsellis-Theotokis et al., ). This is followed by increased transcription of Hes3. Hes3, in turn, promotes growth through poorly understood mechanisms. A clue as to the function of Hes3 comes from observations that force-expressed Hes3 in NSC cultures increases the expression of sonic hedgehog (Androutsellis-Theotokis et al., ), a morphogen that also acts as a mitogen for NSCs (Ahn and Joyner, ). (B) Different cell types interpret STAT3 and Hes/Hey signaling in specific ways. Many mature cell types (e.g., neurons and astrocytes in the brain), as well as many established cell lines from different tissues utilize the JAK/STAT pathway that leads to STAT3-Tyr phosphorylation for growth. In contrast, STAT3-Ser phosphorylation is only auxiliary to the transcriptional strength of STAT3 and dispensable. NSCs interpret these signals in a different way. The JAK/STAT pathway involving STAT3-Tyr phosphorylation induces their differentiation, preferentially to the astrocytic fate. NSCs can now recruit the STAT3-Ser phosphorylation as a critical regulator of growth. An important mediator of STAT3-Ser action is Hes3. Cancer stem cells (from glioblastoma multiforme) are able to grow utilizing either the JAK-STAT or the STAT3-Ser/Hes3 signaling pathways. The ability of cancer stem cells to grow utilizing distinct signaling pathways blurs the line distinguishing cancer stem cells from more differentiated cancer cells and underlines their ability to evade therapy aimed at disrupting one or a limited set of signaling pathways.
